Relations of Homo sapiens FAM156B in Comparative Toxicogenomics Database, through Pathway Commons

FAM156B is affected by FR900359 [PMID 37730182]; acrolein [PMID 32845096]; butanal [PMID 26079696]; cadmium atom [PMID 35301059]; cyclosporin A [PMID 27989131]; leflunomide [PMID 28988120]; ozone [PMID 32845096]; urethane [PMID 28818685].